GMP biosynthesis via salvage pathway in Escherichia coli (strain 55989 / EAEC)

Class: Purine metabolism

Sub-pathway: GMP from guanine
Step 1 of 1: Xanthine-guanine phosphoribosyltransferase, gene gpt (EC55989_0262), UniProt B7L3Z0, EC 2.4.2.-, 2.4.2.22
  guanine + 5-phospho-alpha-D-ribose 1-diphosphate => GMP + diphosphate [RHEA:25424]
  xanthine + 5-phospho-alpha-D-ribose 1-diphosphate => XMP + diphosphate [RHEA:10800]
  hypoxanthine + 5-phospho-alpha-D-ribose 1-diphosphate => IMP + diphosphate [RHEA:17973]
  Cofactors: Mg(2+)
  Location: Cell inner membrane; Peripheral membrane protein
  Evidence for the pathway: by sequence model
